Decreased, cholesterol
Key event 807, AOP-Wiki

Level of organisation: Tissue
Organ: blood plasma
Component: process cholesterol biosynthetic process (GO:0006695), object cholesterol (CHEBI:16113), action decreased
Component: process cholesterol transport (GO:0030301), object cholesterol (CHEBI:16113), action decreased
Component: process cholesterol transport (GO:0030301), object cholesteryl ester (CHEBI:17002), action decreased
Upstream events: Decreased, mevalonate; Activation, PPARα
Downstream events: Decrease, circulating testosterone levels; Decreased,  plasma 11-ketotestosterone level
Taxa (evidence): Vertebrates (high)
Life stages: Adult (high), All life stages (moderate)
Sex: Male (high), Female (high)

Part of:
- HMG-CoA reductase inhibition leading to decreased fertility (AOP 124, as key event)
- PPARalpha Agonism Leading to Decreased Viable Offspring via Decreased 11-Ketotestosterone (AOP 323, as key event)

How it works:
Most cholesterol synthesis in vertebrates occurs within the endoplasmic reticulum of hepatic cells. First, acetyl-CoA is converted to HMG-CoA via HMG-CoA synthase. Next, HMG-CoA is converted to mevalonate via HMG-CoA reductase. Several other steps follow, but conversion of HMG-CoA to mevalonate is the rate-limiting step of cholesterol synthesis (Cerqueira et al. 2016; Risley 2002). Consequently, Statin drugs inhibit HMG-CoA reductase to reduce cholesterol (Pahan 2006).
Cholesterol synthesis may also occur to a limited extent in steroidogenic cells where it’s used to produce steroid hormones (Azhar et al., 2007)
Once cholesterol is produced in the liver, it’s transported in the plasma. Hydrophobic lipids like cholesterol, cholesteryl ester (a cholesterol molecule bound to a fatty acid), and triglycerides are transported via lipoprotein complexes. There are different groups of lipoproteins which use different proteins and ratios of lipids including high-density lipoprotein (HDL), low-density (LDL), and very low-density (VLDL).
Cholesterol metabolism KEGG Pathway ko04979

How it is measured or detected:
Commerical assay kits are available for measuring cholesterol using either colorimetric or fluorometric detection. Total cholesterol assay kits often include cholesteryl esters in the measurement (Cell Bio Labs, ThermoFisher). Additional kits are availalbe for measuring the cholesterol in the different lipoprotein complexes (Cell Bio Labs).
Oil Red O staining can be used for organisms such as zebrafish larvae that are clear, however it stains triglycerides and lipids not just cholesterol (Zhou et al., 2015).
Plasma cholesterol is a common clinical measurement in humans and the Abell-Kendall technique is the standard chemical determination method (Cox et al. 1990), although there are a wide variety of viable methods.

Taxonomic applicability:
Taxonomic Applicability: Cholesterol is synthesized in plants but acts as a precursor for different products than in animals (Sonawane et al. 2016). Within the animal kingdom most deuterostomes (including vertebrata, cyclostomata, cephalochordate, and echinodermata, but not chordata) possess the genes necessary for cholesterol biosynthesis. However, most protostomes (including arthropoda and nematomorpha) have lost these genes (Zhang et al., 2019). Thus far vertebrates are the primary consideration for this KE.
Lifestage Applicability: Cholesterol can be measured in organisms at all life stages. However, the size of young organisms may limit the ability to collect plasma for cholesterol analysis. Whole-body measurements or pooled samples may be more feasible.
Sex Applicability: Cholesterol measurements are applicable for all sexes

References:
Al-Habsi, A.A., A. Massarsky, T.W. Moon (2016) “Exposure to gemfibrozil and atorvastatin affects cholesterol metabolism and steroid production in zebrafish (Danio rerio)”, Comparative Biochemistry and Physiology, Part B, Vol. 199, Elsevier, pp. 87-96. http://dx.doi.org/10.1016/j.cbpb.2015.11.009
Azhar, S., E. Reaven (2007) “Regulation of Leydig cell cholesterol metabolism”, in A.H. Payne, M.P. Hardy (eds.) The Leydig Cell in Health and Disease, Humana Press. https://doi.org/10.1007/978-1-59745-453-7
Cox RA, García-Palmieri MR. Cholesterol, Triglycerides, and Associated Lipoproteins. In: Walker HK, Hall WD, Hurst JW, editors. Clinical Methods: The History, Physical, and Laboratory Examinations. 3rd edition. Boston: Butterworths; 1990. Chapter 31. Available from: https://www.ncbi.nlm.nih.gov/books/NBK351/
Dai, W. et al. (2015) "High fat plus high cholesterol diet lead to hepatic steatosis in zebrafish larvae: a novel model for screening anti-hepatic steatosis drugs", Nutrition and Metabolism, Vol. 12(42), Springer Nature. DOI 10.1186/s12986-015-0036-z
Du, Z.Y. et al. (2008) “Hypolipidaemic effect of fenofibrate and fasting in the herbivorous grass carp (Ctenopharyngodon idella) fed a high-fat diet”, British Journal of Nutrition, Vol. 100, Cambridge University Press, pp. 1200-1212. doi:10.1017/S0007114508986840
Guo, X. et al. (2015) “Effects of lipid-lowering pharmaceutical clofibrate on lipid and lipoprotein metabolism of grass carp (Ctenopharyngodon idellal Val.) fed with the high non-protein energy diets”, Fish Physiology and Biochemistry, Vol. 41, Springer, pp. 331-343. doi: 10.1007/s10695-014-9986-8
Cerqueira, N. M., Oliveira, E. F., Gesto, D. S., Santos-Martins, D., Moreira, C., Moorthy, H. N., ... & Fernandes, P. A. (2016). Cholesterol biosynthesis: a mechanistic overview. Biochemistry, 55(39), 5483-5506.
Prindiville, J.S. et al. (2011) “The fibrate drug gemfibrozil disrupts lipoprotein metabolism in rainbow trout”, Toxicology and Applied Pharmacology, Vol. 251, Elsevier, pp. 201-238. doi:10.1016/j.taap.2010.12.013
Pahan, K. (2006). Lipid-lowering drugs. Cellular and molecular life sciences CMLS, 63(10), 1165-1178.
Risley, J. M. (2002). Cholesterol biosynthesis: Lanosterol to cholesterol. Journal of chemical education, 79(3), 377.
Sonawane, P.D. et al. (2016) “Plant cholesterol biosynthetic pathway overlaps with phytosterol metabolism”, Nature Plants, Vol. 3, Nature Publishing Group, https://doi.org/10.1038/nplants.2016.205
Velasco-Santamaría, Y.M. et al. (2011) “Bezafibrate, a lipid-lowering pharmaceutical, as a potential endocrine disruptor in male zebrafish (Danio rerio)”, Aquatic Toxicology, Vol. 105, Elsevier, pp. 107-118. doi:10.1016/j.aquatox.2011.05.018
Zhang, T. et al. (2019) “Evolution of the cholesterol biosynthesis pathway in animals”, Molecular Biology and Evolution, Vol. 36(11), Oxford University Press, pp. 2548-2556. doi:10.1093/molbev/msz167
Zhou, J. et al. (2015) "Rapid analysis of hypolipidemic drugs in a live zebrafish assay", Journal of Pharmacological and Toxicological Methods, Vol. 72, Elsevier, pp. 47-52. http://dx.doi.org/10.1016/j.vascn.2014.12.002